MNXR206424: reaction in the MetaNetX namespace

Reaction: des-isoproylpropionic-acid-fluvastatin-CoA [side 1] = des-isoproylpropionic-acid-fluvastatin-CoA [side 2]
Mass and charge balanced. Transport between compartments.
Compounds:
- des-isoproylpropionic-acid-fluvastatin-CoA (MNXM1582993; vmhM:profvscoa), C37H43FN8NaO17P3S, charge -4, SMILES CC(C)(OP(=O)(O)OP(=O)(O)OC1OC(N2C=NC3=C(N)N=CN=C32)C(O)C1OP(=O)([O-])[O-])C(O)C([O-])=NCCC([O-])=NCSCC(=O)CCCC1=C(C2=CC=C(F)C=C2)C2=CC=CC=C2N1.[H].[Na]

The same reaction in each source database:
- VMH PROFVSCOAitx: des-isoproylpropionic-acid-fluvastatin-CoA [peroxisome] => des-isoproylpropionic-acid-fluvastatin-CoA [cytosol]
